Pathway figure: Vascular Endothelium and Coagulation: Homeostasis, Disease, and Treatment, with a Focus on the Von Willebrand Factor and Factors VIII and V
Paper: The Vascular Endothelium and Coagulation: Homeostasis, Disease, and Treatment, with a Focus on the Von Willebrand Factor and Factors VIII and V. Juan A. De Pablo-Moreno, et al. Int J Mol Sci. 2022 Aug;23(15):8283. PMC9425441, F7
Candidate Homo sapiens genes, from OCR of the figure and alias matching: ADAMTS13, VWF, PC
Candidate Mus musculus genes, from OCR of the figure and alias matching: Adamts13, Vwf, pc, Ps

Caption: Homeostasis-modifying treatments in hemostasis. Replacement therapies: recombinant factors, fresh frozen plasma, Octaplas®, recombinant ADAMTS13, and adeno-associated viruses. Nonreplacement therapies: desmopressin; emicizumab; caplacizumab (anti-vWF); and immunomodulators, such as prednisone and rituximab. Rebalancing therapies: fitusiran, concizumab, marstacimab, and serpinPC. Anticoagulant therapies: DOACs. Antifibrinolytic therapies: tranexamic acid and β-aminocaproic acid. vWF, von Willebrand factor; FVIII, factor VIII; FV, factor V; FIX, factor IX; FX, factor X; TTP, thrombotic thrombocytopenic purpura; vWD, von Willebrand’s disease; FFP, fresh frozen plasma; AT-III, antithrombin III; TFPI, tissue factor pathway inhibitor; APC (PC), activated protein C; PS, protein S; DOACs, direct oral anticoagulants; rADAMTS13, recombinant ADAMTS13. (+), activation; (–), inhibition.
